Regulator: PHF21A (PHD finger protein 21A)
Species: Homo sapiens
Database: CollecTRI2
Regulator class: DNA-binding transcription factor
Content: signed links from curated resources and from text mining of abstracts (ExTRI2); counts in brackets are statements of an increase or a decrease

Activated targets (1):
- NOS2 (nitric oxide synthase 2): ExTRI2 (2 up, 0 down); PMID 12404173

Targets with no sign in the literature, given a positive sign by the database's default rules (2):
- CHGB (chromogranin B): ExTRI2; PMID 19439607
- SNAP25 (synaptosome associated protein 25): ExTRI2; PMID 19439607
